# Putative sulfoquinovose importer (yihO, b3876, UniProt P32136)

Organism: Escherichia coli K-12 MG1655
General function: transmembrane transport
Specific function: Could be involved in sulfoquinovose import.

## Gene Ontology
Function: cation transmembrane transport; integral component of membrane; plasma membrane; sodium ion transport; solute:cation symporter activity; sulfur compound transmembrane transporter activity; sulfur compound transport; transmembrane transport